RNF2: innate immunity interactions (part 1 of 2)
Curated in InnateDB. Organism: Homo sapiens.

- BMI1 interacts with RNF2 (physical association). affinity chromatography technology, PMID 17157253; affinity chromatography technology, PMID 19636380; affinity chromatography technology, PMID 16751658; anti bait coimmunoprecipitation, PMID 20543829; affinity chromatography technology, PMID 15563468; affinity chromatography technology, PMID 22493164; affinity chromatography technology, PMID 22325352; affinity chromatography technology, PMID 21676867; affinity chromatography technology, PMID 23207902; affinity chromatography technology, PMID 12589020; anti bait coimmunoprecipitation, epithelial cell, prostate gland, PMID 24457600; affinity chromatography technology, PMID 24457600; pull down, PMID 22902369
- BOP1 interacts with RNF2 (physical association). anti bait coimmunoprecipitation, epithelial cell, prostate gland, PMID 24457600; affinity chromatography technology, PMID 24457600
- CBX4 interacts with RNF2 (physical association). affinity chromatography technology, PMID 22325352; affinity chromatography technology, PMID 21282530; anti bait coimmunoprecipitation, epithelial cell, prostate gland, PMID 24457600; affinity chromatography technology, PMID 24457600
- CSNK2A1 interacts with RNF2 (physical association). affinity chromatography technology, PMID 22325352; coimmunoprecipitation, epithelial cell, prostate gland, PMID 24457600; affinity chromatography technology, PMID 24457600
- DDX52 interacts with RNF2 (physical association). anti bait coimmunoprecipitation, epithelial cell, prostate gland, PMID 24457600; affinity chromatography technology, PMID 24457600
- EED interacts with RNF2 (physical association). anti bait coimmunoprecipitation, epithelial cell, prostate gland, PMID 24457600; affinity chromatography technology, PMID 24457600
- FBRS interacts with RNF2 (physical association). affinity chromatography technology, PMID 22325352; coimmunoprecipitation, epithelial cell, prostate gland, PMID 24457600; affinity chromatography technology, PMID 24457600
- KDM2B interacts with RNF2 (physical association). affinity chromatography technology, PMID 22325352; anti bait coimmunoprecipitation, epithelial cell, prostate gland, PMID 24457600; affinity chromatography technology, PMID 23395003; affinity chromatography technology, PMID 24457600
- L3MBTL2 interacts with RNF2 (physical association). affinity chromatography technology, PMID 21596310; affinity chromatography technology, PMID 22325352; anti bait coimmunoprecipitation, epithelial cell, prostate gland, PMID 24457600; affinity chromatography technology, PMID 24457600
- MRPS21 interacts with RNF2 (physical association). coimmunoprecipitation, epithelial cell, prostate gland, PMID 24457600; affinity chromatography technology, PMID 24457600
- RBM8A interacts with RNF2 (physical association). anti bait coimmunoprecipitation, epithelial cell, prostate gland, PMID 24457600; affinity chromatography technology, PMID 24457600
- RING1 interacts with RNF2 (physical association). affinity chromatography technology, PMID 15386022; affinity chromatography technology, PMID 22325352; anti bait coimmunoprecipitation, epithelial cell, prostate gland, PMID 24457600; affinity chromatography technology, PMID 24457600
- RNF2 interacts with ABCE1 (physical association). anti bait coimmunoprecipitation, epithelial cell, prostate gland, PMID 24457600; affinity chromatography technology, PMID 24457600
- RNF2 interacts with ABCF1 (physical association). anti bait coimmunoprecipitation, epithelial cell, prostate gland, PMID 24457600; affinity chromatography technology, PMID 24457600
- RNF2 interacts with ACACA (physical association). anti bait coimmunoprecipitation, epithelial cell, prostate gland, PMID 24457600; affinity chromatography technology, PMID 24457600
- RNF2 interacts with ACTG1 (physical association). anti bait coimmunoprecipitation, epithelial cell, prostate gland, PMID 24457600; affinity chromatography technology, PMID 24457600
- RNF2 interacts with ADAR (physical association). anti bait coimmunoprecipitation, epithelial cell, prostate gland, PMID 24457600; affinity chromatography technology, PMID 24457600
- RNF2 interacts with ADNP (physical association). anti bait coimmunoprecipitation, epithelial cell, prostate gland, PMID 24457600; affinity chromatography technology, PMID 24457600
- RNF2 interacts with AFG3L2 (physical association). anti bait coimmunoprecipitation, epithelial cell, prostate gland, PMID 24457600; affinity chromatography technology, PMID 24457600
- RNF2 interacts with AGK (physical association). coimmunoprecipitation, epithelial cell, prostate gland, PMID 24457600; affinity chromatography technology, PMID 24457600
- RNF2 interacts with AIFM1 (physical association). anti bait coimmunoprecipitation, epithelial cell, prostate gland, PMID 24457600; affinity chromatography technology, PMID 24457600
- RNF2 interacts with AKAP8 (physical association). anti bait coimmunoprecipitation, epithelial cell, prostate gland, PMID 24457600; affinity chromatography technology, PMID 24457600
- RNF2 interacts with AKAP8L (physical association). anti bait coimmunoprecipitation, epithelial cell, prostate gland, PMID 24457600; affinity chromatography technology, PMID 24457600
- RNF2 interacts with AKAP9 (physical association). anti bait coimmunoprecipitation, epithelial cell, prostate gland, PMID 24457600; affinity chromatography technology, PMID 24457600
- RNF2 interacts with ALYREF (physical association). anti bait coimmunoprecipitation, epithelial cell, prostate gland, PMID 24457600; affinity chromatography technology, PMID 24457600
- RNF2 interacts with ANK3 (physical association). anti bait coimmunoprecipitation, epithelial cell, prostate gland, PMID 24457600; affinity chromatography technology, PMID 24457600
- RNF2 interacts with APOOL (physical association). coimmunoprecipitation, epithelial cell, prostate gland, PMID 24457600; affinity chromatography technology, PMID 24457600
- RNF2 interacts with AQR (physical association). anti bait coimmunoprecipitation, epithelial cell, prostate gland, PMID 24457600; affinity chromatography technology, PMID 24457600
- RNF2 interacts with AR (physical association). anti bait coimmunoprecipitation, epithelial cell, prostate gland, PMID 24457600; affinity chromatography technology, PMID 24457600
- RNF2 interacts with ARCN1 (physical association). coimmunoprecipitation, epithelial cell, prostate gland, PMID 24457600; affinity chromatography technology, PMID 24457600
- RNF2 interacts with ARL1 (physical association). coimmunoprecipitation, epithelial cell, prostate gland, PMID 24457600; affinity chromatography technology, PMID 24457600
- RNF2 interacts with ARPC4 (physical association). coimmunoprecipitation, epithelial cell, prostate gland, PMID 24457600; affinity chromatography technology, PMID 24457600
- RNF2 interacts with ATAD3A (physical association). anti bait coimmunoprecipitation, epithelial cell, prostate gland, PMID 24457600; affinity chromatography technology, PMID 24457600
- RNF2 interacts with ATL3 (physical association). anti bait coimmunoprecipitation, epithelial cell, prostate gland, PMID 24457600; affinity chromatography technology, PMID 24457600
- RNF2 interacts with ATP2A2 (physical association). anti bait coimmunoprecipitation, epithelial cell, prostate gland, PMID 24457600; affinity chromatography technology, PMID 24457600
- RNF2 interacts with ATP5B (physical association). anti bait coimmunoprecipitation, epithelial cell, prostate gland, PMID 24457600; affinity chromatography technology, PMID 24457600
- RNF2 interacts with ATP5C1 (physical association). anti bait coimmunoprecipitation, epithelial cell, prostate gland, PMID 24457600; affinity chromatography technology, PMID 24457600
- RNF2 interacts with ATP5F1 (physical association). anti bait coimmunoprecipitation, epithelial cell, prostate gland, PMID 24457600; affinity chromatography technology, PMID 24457600
- RNF2 interacts with ATP5I (physical association). anti bait coimmunoprecipitation, epithelial cell, prostate gland, PMID 24457600; affinity chromatography technology, PMID 24457600
- RNF2 interacts with ATP5O (physical association). coimmunoprecipitation, epithelial cell, prostate gland, PMID 24457600
- RNF2 interacts with BAZ1B (physical association). anti bait coimmunoprecipitation, epithelial cell, prostate gland, PMID 24457600; affinity chromatography technology, PMID 24457600
- RNF2 interacts with BCLAF1 (physical association). anti bait coimmunoprecipitation, epithelial cell, prostate gland, PMID 24457600; affinity chromatography technology, PMID 24457600
- RNF2 interacts with BCOR (physical association). affinity chromatography technology, PMID 16943429; affinity chromatography technology, PMID 22325352; anti bait coimmunoprecipitation, epithelial cell, prostate gland, PMID 24457600; affinity chromatography technology, PMID 24457600
- RNF2 interacts with BMS1 (physical association). anti bait coimmunoprecipitation, epithelial cell, prostate gland, PMID 24457600; affinity chromatography technology, PMID 24457600
- RNF2 interacts with C17orf85 (physical association). anti bait coimmunoprecipitation, epithelial cell, prostate gland, PMID 24457600; affinity chromatography technology, PMID 24457600
- RNF2 interacts with CALR (physical association). anti bait coimmunoprecipitation, epithelial cell, prostate gland, PMID 24457600; affinity chromatography technology, PMID 24457600
- RNF2 interacts with CANX (physical association). anti bait coimmunoprecipitation, epithelial cell, prostate gland, PMID 24457600; affinity chromatography technology, PMID 24457600
- RNF2 interacts with CAPRIN1 (physical association). anti bait coimmunoprecipitation, epithelial cell, prostate gland, PMID 24457600; affinity chromatography technology, PMID 24457600
- RNF2 interacts with CBX1 (physical association). anti bait coimmunoprecipitation, epithelial cell, prostate gland, PMID 24457600; affinity chromatography technology, PMID 24457600
- RNF2 interacts with CBX2 (physical association). affinity chromatography technology, PMID 22325352; affinity chromatography technology, PMID 21282530; anti bait coimmunoprecipitation, epithelial cell, prostate gland, PMID 24457600; affinity chromatography technology, PMID 24457600
- RNF2 interacts with CBX3 (physical association). affinity chromatography technology, PMID 22325352; anti bait coimmunoprecipitation, epithelial cell, prostate gland, PMID 24457600; affinity chromatography technology, PMID 24457600
- RNF2 interacts with CBX6 (physical association). affinity chromatography technology, PMID 22325352; affinity chromatography technology, PMID 21282530; anti bait coimmunoprecipitation, epithelial cell, prostate gland, PMID 24457600; affinity chromatography technology, PMID 24457600
- RNF2 interacts with CBX7 (physical association). affinity chromatography technology, PMID 19636380; affinity chromatography technology, PMID 21282530; anti bait coimmunoprecipitation, epithelial cell, prostate gland, PMID 24457600; affinity chromatography technology, PMID 24457600
- RNF2 interacts with CBX8 (physical association). affinity chromatography technology, PMID 22325352; affinity chromatography technology, PMID 21282530; anti bait coimmunoprecipitation, epithelial cell, prostate gland, PMID 24457600; affinity chromatography technology, PMID 24457600
- RNF2 interacts with CCT3 (physical association). anti bait coimmunoprecipitation, epithelial cell, prostate gland, PMID 24457600; affinity chromatography technology, PMID 24457600
- RNF2 interacts with CDK1 (physical association). anti bait coimmunoprecipitation, epithelial cell, prostate gland, PMID 24457600; affinity chromatography technology, PMID 24457600
- RNF2 interacts with CEBPZ (physical association). anti bait coimmunoprecipitation, epithelial cell, prostate gland, PMID 24457600; affinity chromatography technology, PMID 24457600
- RNF2 interacts with CHCHD3 (physical association). anti bait coimmunoprecipitation, epithelial cell, prostate gland, PMID 24457600; affinity chromatography technology, PMID 24457600
- RNF2 interacts with CHD4 (physical association). anti bait coimmunoprecipitation, epithelial cell, prostate gland, PMID 24457600; affinity chromatography technology, PMID 24457600
- RNF2 interacts with CHTOP (physical association). anti bait coimmunoprecipitation, epithelial cell, prostate gland, PMID 24457600; affinity chromatography technology, PMID 24457600
- RNF2 interacts with CIRBP (physical association). coimmunoprecipitation, epithelial cell, prostate gland, PMID 24457600; affinity chromatography technology, PMID 24457600
- RNF2 interacts with CIRH1A (physical association). anti bait coimmunoprecipitation, epithelial cell, prostate gland, PMID 24457600; affinity chromatography technology, PMID 24457600
- RNF2 interacts with CISD1 (physical association). coimmunoprecipitation, epithelial cell, prostate gland, PMID 24457600; affinity chromatography technology, PMID 24457600
- RNF2 interacts with CLN6 (physical association). coimmunoprecipitation, epithelial cell, prostate gland, PMID 24457600; affinity chromatography technology, PMID 24457600
- RNF2 interacts with CLTCL1 (physical association). anti bait coimmunoprecipitation, epithelial cell, prostate gland, PMID 24457600; affinity chromatography technology, PMID 24457600
- RNF2 interacts with CNBP (physical association). anti bait coimmunoprecipitation, epithelial cell, prostate gland, PMID 24457600; coimmunoprecipitation, epithelial cell, prostate gland, PMID 24457600; affinity chromatography technology, PMID 24457600
- RNF2 interacts with COMT (physical association). coimmunoprecipitation, epithelial cell, prostate gland, PMID 24457600; affinity chromatography technology, PMID 24457600
- RNF2 interacts with COPA (physical association). anti bait coimmunoprecipitation, epithelial cell, prostate gland, PMID 24457600; affinity chromatography technology, PMID 24457600
- RNF2 interacts with COPB1 (physical association). anti bait coimmunoprecipitation, epithelial cell, prostate gland, PMID 24457600; affinity chromatography technology, PMID 24457600
- RNF2 interacts with COPG (physical association). anti bait coimmunoprecipitation, epithelial cell, prostate gland, PMID 24457600; affinity chromatography technology, PMID 24457600
- RNF2 interacts with CPT1A (physical association). anti bait coimmunoprecipitation, epithelial cell, prostate gland, PMID 24457600; affinity chromatography technology, PMID 24457600
- RNF2 interacts with CSDA (physical association). anti bait coimmunoprecipitation, epithelial cell, prostate gland, PMID 24457600; affinity chromatography technology, PMID 24457600
- RNF2 interacts with CSNK2B (physical association). affinity chromatography technology, PMID 22325352; anti bait coimmunoprecipitation, epithelial cell, prostate gland, PMID 24457600; affinity chromatography technology, PMID 24457600
- RNF2 interacts with CSRP1 (physical association). anti bait coimmunoprecipitation, epithelial cell, prostate gland, PMID 24457600; affinity chromatography technology, PMID 24457600
- RNF2 interacts with CSRP2 (physical association). coimmunoprecipitation, epithelial cell, prostate gland, PMID 24457600; affinity chromatography technology, PMID 24457600
- RNF2 interacts with CTPS2 (physical association). anti bait coimmunoprecipitation, epithelial cell, prostate gland, PMID 24457600; affinity chromatography technology, PMID 24457600
- RNF2 interacts with DCAF7 (physical association). anti bait coimmunoprecipitation, epithelial cell, prostate gland, PMID 24457600; affinity chromatography technology, PMID 24457600
- RNF2 interacts with DDX18 (physical association). anti bait coimmunoprecipitation, epithelial cell, prostate gland, PMID 24457600; affinity chromatography technology, PMID 24457600
- RNF2 interacts with DDX27 (physical association). anti bait coimmunoprecipitation, epithelial cell, prostate gland, PMID 24457600; affinity chromatography technology, PMID 24457600
- RNF2 interacts with DDX31 (physical association). anti bait coimmunoprecipitation, epithelial cell, prostate gland, PMID 24457600; affinity chromatography technology, PMID 24457600
- RNF2 interacts with DDX39B (physical association). anti bait coimmunoprecipitation, epithelial cell, prostate gland, PMID 24457600; affinity chromatography technology, PMID 24457600
- RNF2 interacts with DDX3X (physical association). anti bait coimmunoprecipitation, epithelial cell, prostate gland, PMID 24457600; affinity chromatography technology, PMID 24457600
- RNF2 interacts with DDX5 (physical association). anti bait coimmunoprecipitation, epithelial cell, prostate gland, PMID 24457600; affinity chromatography technology, PMID 24457600
- RNF2 interacts with DDX50 (physical association). anti bait coimmunoprecipitation, epithelial cell, prostate gland, PMID 24457600; affinity chromatography technology, PMID 24457600
- RNF2 interacts with DDX56 (physical association). anti bait coimmunoprecipitation, epithelial cell, prostate gland, PMID 24457600; affinity chromatography technology, PMID 24457600
- RNF2 interacts with DHX30 (physical association). anti bait coimmunoprecipitation, epithelial cell, prostate gland, PMID 24457600; affinity chromatography technology, PMID 24457600
- RNF2 interacts with DHX9 (physical association). anti bait coimmunoprecipitation, epithelial cell, prostate gland, PMID 24457600; affinity chromatography technology, PMID 24457600
- RNF2 interacts with DKC1 (physical association). anti bait coimmunoprecipitation, epithelial cell, prostate gland, PMID 24457600; affinity chromatography technology, PMID 24457600
- RNF2 interacts with DNAJA2 (physical association). anti bait coimmunoprecipitation, epithelial cell, prostate gland, PMID 24457600; affinity chromatography technology, PMID 24457600
- RNF2 interacts with DYNC1H1 (physical association). anti bait coimmunoprecipitation, epithelial cell, prostate gland, PMID 24457600; affinity chromatography technology, PMID 24457600
- RNF2 interacts with EEF1D (physical association). anti bait coimmunoprecipitation, epithelial cell, prostate gland, PMID 24457600; affinity chromatography technology, PMID 24457600
- RNF2 interacts with EEF2 (physical association). anti bait coimmunoprecipitation, epithelial cell, prostate gland, PMID 24457600; affinity chromatography technology, PMID 24457600
- RNF2 interacts with EIF2S1 (physical association). anti bait coimmunoprecipitation, epithelial cell, prostate gland, PMID 24457600; affinity chromatography technology, PMID 24457600
- RNF2 interacts with EIF2S2 (physical association). anti bait coimmunoprecipitation, epithelial cell, prostate gland, PMID 24457600; affinity chromatography technology, PMID 24457600
- RNF2 interacts with EIF2S3 (physical association). anti bait coimmunoprecipitation, epithelial cell, prostate gland, PMID 24457600; affinity chromatography technology, PMID 24457600
- RNF2 interacts with EIF3A (physical association). anti bait coimmunoprecipitation, epithelial cell, prostate gland, PMID 24457600; affinity chromatography technology, PMID 24457600
- RNF2 interacts with EIF3B (physical association). anti bait coimmunoprecipitation, epithelial cell, prostate gland, PMID 24457600; affinity chromatography technology, PMID 24457600
- RNF2 interacts with EIF3D (physical association). anti bait coimmunoprecipitation, epithelial cell, prostate gland, PMID 24457600; affinity chromatography technology, PMID 24457600
- RNF2 interacts with EIF3I (physical association). anti bait coimmunoprecipitation, epithelial cell, prostate gland, PMID 24457600; affinity chromatography technology, PMID 24457600
- RNF2 interacts with EIF3L (physical association). anti bait coimmunoprecipitation, epithelial cell, prostate gland, PMID 24457600; affinity chromatography technology, PMID 24457600
- RNF2 interacts with EIF4A3 (physical association). anti bait coimmunoprecipitation, epithelial cell, prostate gland, PMID 24457600; affinity chromatography technology, PMID 24457600
- RNF2 interacts with EIF6 (physical association). coimmunoprecipitation, epithelial cell, prostate gland, PMID 24457600; affinity chromatography technology, PMID 24457600
- RNF2 interacts with ELAVL1 (physical association). anti bait coimmunoprecipitation, epithelial cell, prostate gland, PMID 24457600; affinity chromatography technology, PMID 24457600
- RNF2 interacts with EMD (physical association). anti bait coimmunoprecipitation, epithelial cell, prostate gland, PMID 24457600; affinity chromatography technology, PMID 24457600
- RNF2 interacts with EPHX1 (physical association). anti bait coimmunoprecipitation, epithelial cell, prostate gland, PMID 24457600; affinity chromatography technology, PMID 24457600
- RNF2 interacts with EPRS (physical association). anti bait coimmunoprecipitation, epithelial cell, prostate gland, PMID 24457600; affinity chromatography technology, PMID 24457600
- RNF2 interacts with ERH (physical association). anti bait coimmunoprecipitation, epithelial cell, prostate gland, PMID 24457600; affinity chromatography technology, PMID 24457600
- RNF2 interacts with EWSR1 (physical association). anti bait coimmunoprecipitation, epithelial cell, prostate gland, PMID 24457600; affinity chromatography technology, PMID 24457600
- RNF2 interacts with FAM208A (physical association). anti bait coimmunoprecipitation, epithelial cell, prostate gland, PMID 24457600; affinity chromatography technology, PMID 24457600
- RNF2 interacts with FAM60A (physical association). anti bait coimmunoprecipitation, epithelial cell, prostate gland, PMID 24457600; affinity chromatography technology, PMID 24457600
- RNF2 interacts with FBL (physical association). anti bait coimmunoprecipitation, epithelial cell, prostate gland, PMID 24457600; affinity chromatography technology, PMID 24457600
- RNF2 interacts with FLNB (physical association). anti bait coimmunoprecipitation, epithelial cell, prostate gland, PMID 24457600; affinity chromatography technology, PMID 24457600
- RNF2 interacts with FUBP3 (physical association). anti bait coimmunoprecipitation, epithelial cell, prostate gland, PMID 24457600; affinity chromatography technology, PMID 24457600
- RNF2 interacts with FYTTD1 (physical association). anti bait coimmunoprecipitation, epithelial cell, prostate gland, PMID 24457600; affinity chromatography technology, PMID 24457600
- RNF2 interacts with G3BP1 (physical association). anti bait coimmunoprecipitation, epithelial cell, prostate gland, PMID 24457600; affinity chromatography technology, PMID 24457600
- RNF2 interacts with G3BP2 (physical association). anti bait coimmunoprecipitation, epithelial cell, prostate gland, PMID 24457600; affinity chromatography technology, PMID 24457600
- RNF2 interacts with GAR1 (physical association). coimmunoprecipitation, epithelial cell, prostate gland, PMID 24457600; affinity chromatography technology, PMID 24457600
- RNF2 interacts with GATAD2B (physical association). anti bait coimmunoprecipitation, epithelial cell, prostate gland, PMID 24457600; affinity chromatography technology, PMID 24457600
- RNF2 interacts with GCN1L1 (physical association). anti bait coimmunoprecipitation, epithelial cell, prostate gland, PMID 24457600; affinity chromatography technology, PMID 24457600
- RNF2 interacts with GNAI2 (physical association). coimmunoprecipitation, epithelial cell, prostate gland, PMID 24457600; affinity chromatography technology, PMID 24457600
- RNF2 interacts with GNB2L1 (physical association). anti bait coimmunoprecipitation, epithelial cell, prostate gland, PMID 24457600; affinity chromatography technology, PMID 24457600
- RNF2 interacts with GPATCH4 (physical association). coimmunoprecipitation, epithelial cell, prostate gland, PMID 24457600; affinity chromatography technology, PMID 24457600
- RNF2 interacts with GTF2I (physical association). anti bait coimmunoprecipitation, epithelial cell, prostate gland, PMID 24457600; affinity chromatography technology, PMID 24457600
- RNF2 interacts with GTPBP4 (physical association). anti bait coimmunoprecipitation, epithelial cell, prostate gland, PMID 24457600; affinity chromatography technology, PMID 24457600
- RNF2 interacts with H1F0 (physical association). anti bait coimmunoprecipitation, epithelial cell, prostate gland, PMID 24457600; affinity chromatography technology, PMID 24457600
- RNF2 interacts with H1FX (physical association). anti bait coimmunoprecipitation, epithelial cell, prostate gland, PMID 24457600; affinity chromatography technology, PMID 24457600
- RNF2 interacts with H2AFY (physical association). anti bait coimmunoprecipitation, epithelial cell, prostate gland, PMID 24457600; affinity chromatography technology, PMID 24457600
- RNF2 interacts with HDAC2 (physical association). anti bait coimmunoprecipitation, epithelial cell, prostate gland, PMID 24457600; affinity chromatography technology, PMID 24457600
- RNF2 interacts with HEATR1 (physical association). anti bait coimmunoprecipitation, epithelial cell, prostate gland, PMID 24457600; affinity chromatography technology, PMID 24457600
- RNF2 interacts with HIST1H1C (physical association). coimmunoprecipitation, epithelial cell, prostate gland, PMID 24457600; affinity chromatography technology, PMID 24457600
- RNF2 interacts with HIST1H1D (physical association). coimmunoprecipitation, epithelial cell, prostate gland, PMID 24457600; affinity chromatography technology, PMID 24457600
- RNF2 interacts with HIST1H1E (physical association). coimmunoprecipitation, epithelial cell, prostate gland, PMID 24457600; affinity chromatography technology, PMID 24457600
- RNF2 interacts with HIST2H2AB (physical association). anti bait coimmunoprecipitation, epithelial cell, prostate gland, PMID 24457600; affinity chromatography technology, PMID 24457600
- RNF2 interacts with HIST3H2BB (physical association). anti bait coimmunoprecipitation, epithelial cell, prostate gland, PMID 24457600; affinity chromatography technology, PMID 24457600
- RNF2 interacts with HNRNPA0 (physical association). anti bait coimmunoprecipitation, epithelial cell, prostate gland, PMID 24457600; affinity chromatography technology, PMID 24457600
- RNF2 interacts with HNRNPA1 (physical association). anti bait coimmunoprecipitation, epithelial cell, prostate gland, PMID 24457600; affinity chromatography technology, PMID 24457600
- RNF2 interacts with HNRNPA3 (physical association). anti bait coimmunoprecipitation, epithelial cell, prostate gland, PMID 24457600; affinity chromatography technology, PMID 24457600
- RNF2 interacts with HNRNPAB (physical association). coimmunoprecipitation, epithelial cell, prostate gland, PMID 24457600; affinity chromatography technology, PMID 24457600
- RNF2 interacts with HNRNPC (physical association). anti bait coimmunoprecipitation, epithelial cell, prostate gland, PMID 24457600; affinity chromatography technology, PMID 24457600
- RNF2 interacts with HNRNPH3 (physical association). anti bait coimmunoprecipitation, epithelial cell, prostate gland, PMID 24457600; affinity chromatography technology, PMID 24457600
- RNF2 interacts with HNRNPL (physical association). anti bait coimmunoprecipitation, epithelial cell, prostate gland, PMID 24457600; affinity chromatography technology, PMID 24457600
- RNF2 interacts with HNRNPR (physical association). anti bait coimmunoprecipitation, epithelial cell, prostate gland, PMID 24457600; affinity chromatography technology, PMID 24457600
- RNF2 interacts with HNRNPU (physical association). anti bait coimmunoprecipitation, epithelial cell, prostate gland, PMID 24457600; affinity chromatography technology, PMID 24457600
- RNF2 interacts with HNRNPUL1 (physical association). anti bait coimmunoprecipitation, epithelial cell, prostate gland, PMID 24457600; affinity chromatography technology, PMID 24457600
- RNF2 interacts with HNRNPUL2 (physical association). anti bait coimmunoprecipitation, epithelial cell, prostate gland, PMID 24457600; affinity chromatography technology, PMID 24457600
- RNF2 interacts with HNRPDL (physical association). anti bait coimmunoprecipitation, epithelial cell, prostate gland, PMID 24457600; affinity chromatography technology, PMID 24457600
- RNF2 interacts with HP1BP3 (physical association). anti bait coimmunoprecipitation, epithelial cell, prostate gland, PMID 24457600; affinity chromatography technology, PMID 24457600
- RNF2 interacts with HSD17B12 (physical association). anti bait coimmunoprecipitation, epithelial cell, prostate gland, PMID 24457600; affinity chromatography technology, PMID 24457600
- RNF2 interacts with HSPA1A (physical association). anti bait coimmunoprecipitation, epithelial cell, prostate gland, PMID 24457600
- RNF2 interacts with IGLL5 (physical association). coimmunoprecipitation, epithelial cell, prostate gland, PMID 24457600; affinity chromatography technology, PMID 24457600
- RNF2 interacts with IK (physical association). coimmunoprecipitation, epithelial cell, prostate gland, PMID 24457600; affinity chromatography technology, PMID 24457600
- RNF2 interacts with ILF3 (physical association). anti bait coimmunoprecipitation, epithelial cell, prostate gland, PMID 24457600; affinity chromatography technology, PMID 24457600
- RNF2 interacts with IMP3 (physical association). coimmunoprecipitation, epithelial cell, prostate gland, PMID 24457600; affinity chromatography technology, PMID 24457600
- RNF2 interacts with IQGAP1 (physical association). anti bait coimmunoprecipitation, epithelial cell, prostate gland, PMID 24457600; affinity chromatography technology, PMID 24457600
- RNF2 interacts with ITM2A (physical association). coimmunoprecipitation, epithelial cell, prostate gland, PMID 24457600; affinity chromatography technology, PMID 24457600
- RNF2 interacts with KCTD10 (physical association). coimmunoprecipitation, epithelial cell, prostate gland, PMID 24457600; affinity chromatography technology, PMID 24457600
- RNF2 interacts with KHDRBS1 (physical association). anti bait coimmunoprecipitation, epithelial cell, prostate gland, PMID 24457600; affinity chromatography technology, PMID 24457600
- RNF2 interacts with KHSRP (physical association). anti bait coimmunoprecipitation, epithelial cell, prostate gland, PMID 24457600; affinity chromatography technology, PMID 24457600
- RNF2 interacts with KIAA0020 (physical association). anti bait coimmunoprecipitation, epithelial cell, prostate gland, PMID 24457600; affinity chromatography technology, PMID 24457600
- RNF2 interacts with KIAA1244 (physical association). anti bait coimmunoprecipitation, epithelial cell, prostate gland, PMID 24457600; affinity chromatography technology, PMID 24457600
- RNF2 interacts with KIAA1462 (physical association). anti bait coimmunoprecipitation, epithelial cell, prostate gland, PMID 24457600; affinity chromatography technology, PMID 24457600
- RNF2 interacts with KLK2 (physical association). anti bait coimmunoprecipitation, epithelial cell, prostate gland, PMID 24457600; affinity chromatography technology, PMID 24457600
- RNF2 interacts with KRR1 (physical association). anti bait coimmunoprecipitation, epithelial cell, prostate gland, PMID 24457600; affinity chromatography technology, PMID 24457600
- RNF2 interacts with LAD1 (physical association). anti bait coimmunoprecipitation, epithelial cell, prostate gland, PMID 24457600; affinity chromatography technology, PMID 24457600
- RNF2 interacts with LARP1 (physical association). anti bait coimmunoprecipitation, epithelial cell, prostate gland, PMID 24457600; affinity chromatography technology, PMID 24457600
- RNF2 interacts with LARP7 (physical association). anti bait coimmunoprecipitation, epithelial cell, prostate gland, PMID 24457600; affinity chromatography technology, PMID 24457600
- RNF2 interacts with LAS1L (physical association). anti bait coimmunoprecipitation, epithelial cell, prostate gland, PMID 24457600; affinity chromatography technology, PMID 24457600
- RNF2 interacts with LDHB (physical association). anti bait coimmunoprecipitation, epithelial cell, prostate gland, PMID 24457600; affinity chromatography technology, PMID 24457600
- RNF2 interacts with LIMA1 (physical association). anti bait coimmunoprecipitation, epithelial cell, prostate gland, PMID 24457600; affinity chromatography technology, PMID 24457600
- RNF2 interacts with LMNB2 (physical association). anti bait coimmunoprecipitation, epithelial cell, prostate gland, PMID 24457600; affinity chromatography technology, PMID 24457600
- RNF2 interacts with LMO7 (physical association). anti bait coimmunoprecipitation, epithelial cell, prostate gland, PMID 24457600; affinity chromatography technology, PMID 24457600
- RNF2 interacts with LPP (physical association). coimmunoprecipitation, epithelial cell, prostate gland, PMID 24457600; affinity chromatography technology, PMID 24457600
- RNF2 interacts with LUC7L2 (physical association). anti bait coimmunoprecipitation, epithelial cell, prostate gland, PMID 24457600; affinity chromatography technology, PMID 24457600
- RNF2 interacts with LYAR (physical association). anti bait coimmunoprecipitation, epithelial cell, prostate gland, PMID 24457600; affinity chromatography technology, PMID 24457600
- RNF2 interacts with MAD2L1 (physical association). coimmunoprecipitation, epithelial cell, prostate gland, PMID 24457600; affinity chromatography technology, PMID 24457600
- RNF2 interacts with MAGED2 (physical association). coimmunoprecipitation, epithelial cell, prostate gland, PMID 24457600; affinity chromatography technology, PMID 24457600
- RNF2 interacts with MAGOH (physical association). coimmunoprecipitation, epithelial cell, prostate gland, PMID 24457600; affinity chromatography technology, PMID 24457600
- RNF2 interacts with MCCC1 (physical association). anti bait coimmunoprecipitation, epithelial cell, prostate gland, PMID 24457600; affinity chromatography technology, PMID 24457600
- RNF2 interacts with MCM7 (physical association). anti bait coimmunoprecipitation, epithelial cell, prostate gland, PMID 24457600; affinity chromatography technology, PMID 24457600
- RNF2 interacts with MGA (physical association). affinity chromatography technology, PMID 22325352; anti bait coimmunoprecipitation, epithelial cell, prostate gland, PMID 24457600; affinity chromatography technology, PMID 24457600
- RNF2 interacts with MKI67IP (physical association). coimmunoprecipitation, epithelial cell, prostate gland, PMID 24457600; affinity chromatography technology, PMID 24457600
- RNF2 interacts with MRPL11 (physical association). anti bait coimmunoprecipitation, epithelial cell, prostate gland, PMID 24457600; affinity chromatography technology, PMID 24457600
- RNF2 interacts with MRPL48 (physical association). coimmunoprecipitation, epithelial cell, prostate gland, PMID 24457600; affinity chromatography technology, PMID 24457600
- RNF2 interacts with MRPS17 (physical association). coimmunoprecipitation, epithelial cell, prostate gland, PMID 24457600
- RNF2 interacts with MRPS22 (physical association). coimmunoprecipitation, epithelial cell, prostate gland, PMID 24457600; affinity chromatography technology, PMID 24457600
- RNF2 interacts with MRPS26 (physical association). anti bait coimmunoprecipitation, epithelial cell, prostate gland, PMID 24457600; affinity chromatography technology, PMID 24457600
- RNF2 interacts with MRPS7 (physical association). coimmunoprecipitation, epithelial cell, prostate gland, PMID 24457600; affinity chromatography technology, PMID 24457600
- RNF2 interacts with MRTO4 (physical association). anti bait coimmunoprecipitation, epithelial cell, prostate gland, PMID 24457600; affinity chromatography technology, PMID 24457600
- RNF2 interacts with MSI2 (physical association). coimmunoprecipitation, epithelial cell, prostate gland, PMID 24457600; affinity chromatography technology, PMID 24457600
- RNF2 interacts with MTA1 (physical association). coimmunoprecipitation, epithelial cell, prostate gland, PMID 24457600; affinity chromatography technology, PMID 24457600
- RNF2 interacts with MYBBP1A (physical association). anti bait coimmunoprecipitation, epithelial cell, prostate gland, PMID 24457600; affinity chromatography technology, PMID 24457600
- RNF2 interacts with MYEF2 (physical association). anti bait coimmunoprecipitation, epithelial cell, prostate gland, PMID 24457600; affinity chromatography technology, PMID 24457600
- RNF2 interacts with MYL6B (physical association). anti bait coimmunoprecipitation, epithelial cell, prostate gland, PMID 24457600; affinity chromatography technology, PMID 24457600
- RNF2 interacts with NAT10 (physical association). anti bait coimmunoprecipitation, epithelial cell, prostate gland, PMID 24457600; affinity chromatography technology, PMID 24457600
- RNF2 interacts with NCL (physical association). anti bait coimmunoprecipitation, epithelial cell, prostate gland, PMID 24457600; affinity chromatography technology, PMID 24457600
- RNF2 interacts with NDUFA4 (physical association). coimmunoprecipitation, epithelial cell, prostate gland, PMID 24457600; affinity chromatography technology, PMID 24457600
- RNF2 interacts with NDUFA9 (physical association). coimmunoprecipitation, epithelial cell, prostate gland, PMID 24457600; affinity chromatography technology, PMID 24457600
- RNF2 interacts with NDUFS1 (physical association). anti bait coimmunoprecipitation, epithelial cell, prostate gland, PMID 24457600; affinity chromatography technology, PMID 24457600
- RNF2 interacts with NFXL1 (physical association). anti bait coimmunoprecipitation, epithelial cell, prostate gland, PMID 24457600; affinity chromatography technology, PMID 24457600
- RNF2 interacts with NHP2 (physical association). anti bait coimmunoprecipitation, epithelial cell, prostate gland, PMID 24457600; affinity chromatography technology, PMID 24457600
- RNF2 interacts with NHP2L1 (physical association). coimmunoprecipitation, epithelial cell, prostate gland, PMID 24457600; affinity chromatography technology, PMID 24457600
- RNF2 interacts with NME3 (physical association). coimmunoprecipitation, epithelial cell, prostate gland, PMID 24457600; affinity chromatography technology, PMID 24457600
- RNF2 interacts with NOL11 (physical association). anti bait coimmunoprecipitation, epithelial cell, prostate gland, PMID 24457600; affinity chromatography technology, PMID 24457600
- RNF2 interacts with NOL6 (physical association). anti bait coimmunoprecipitation, epithelial cell, prostate gland, PMID 24457600; affinity chromatography technology, PMID 24457600
- RNF2 interacts with NOL7 (physical association). coimmunoprecipitation, epithelial cell, prostate gland, PMID 24457600; affinity chromatography technology, PMID 24457600
- RNF2 interacts with NOL9 (physical association). anti bait coimmunoprecipitation, epithelial cell, prostate gland, PMID 24457600; affinity chromatography technology, PMID 24457600
- RNF2 interacts with NOP2 (physical association). anti bait coimmunoprecipitation, epithelial cell, prostate gland, PMID 24457600; affinity chromatography technology, PMID 24457600
- RNF2 interacts with NOP58 (physical association). anti bait coimmunoprecipitation, epithelial cell, prostate gland, PMID 24457600; affinity chromatography technology, PMID 24457600
- RNF2 interacts with NSA2 (physical association). coimmunoprecipitation, epithelial cell, prostate gland, PMID 24457600; affinity chromatography technology, PMID 24457600
- RNF2 interacts with NUDT16L1 (physical association). anti bait coimmunoprecipitation, epithelial cell, prostate gland, PMID 24457600; affinity chromatography technology, PMID 24457600
- RNF2 interacts with NUMA1 (physical association). anti bait coimmunoprecipitation, epithelial cell, prostate gland, PMID 24457600; affinity chromatography technology, PMID 24457600
- RNF2 interacts with NUP205 (physical association). anti bait coimmunoprecipitation, epithelial cell, prostate gland, PMID 24457600; affinity chromatography technology, PMID 24457600
- RNF2 interacts with NUP93 (physical association). anti bait coimmunoprecipitation, epithelial cell, prostate gland, PMID 24457600; affinity chromatography technology, PMID 24457600
- RNF2 interacts with OCIAD2 (physical association). coimmunoprecipitation, epithelial cell, prostate gland, PMID 24457600; affinity chromatography technology, PMID 24457600
- RNF2 interacts with OTUB1 (physical association). coimmunoprecipitation, epithelial cell, prostate gland, PMID 24457600; affinity chromatography technology, PMID 24457600
- RNF2 interacts with PABPC4 (physical association). anti bait coimmunoprecipitation, epithelial cell, prostate gland, PMID 24457600; affinity chromatography technology, PMID 24457600